acyline
Homo sapiens, Comparative Toxicogenomics Database, MeSH C109238

Acyline results in decreased expression of mRNA:
- ACTA2, CCL1, CCN2, DCN, EDN3, EGF, FKBP5, GSTM1, IGFBP5, KLK3, LMAN1L, MAF, MME, MT2A, MYBPC1, MYLK, NBL1, NCOA4, NDRG1, ORM2, PLPP1, PSCA, SPON2, TBC1D25, TMPRSS2 (PMID 17510436)
- IFNG (PMID 16352669)

Acyline results in increased expression of mRNA:
- C6orf136, COG4, CRISPLD1, DMXL1, ETS1, FOLH1, HNRNPF, HNRNPR, HSP90AA1, HSPD1, MALAT1, MATR3, PLA2G7, PYGL, RPS15A, SCCPDH, SFN, SINHCAF, SON, TBCE, TFF1, TSPAN8, ZFAND5, ZNF292 (PMID 17510436)

Acyline results in decreased activity of protein:
- GNRH1 (PMID 15579744)
